Organism: Salmonella heidelberg (strain SL476)

Sub-pathway: pyridoxal 5'-phosphate from pyridoxamine 5'-phosphate
Step 1 of 1: Pyridoxine/pyridoxamine 5'-phosphate oxidase, gene pdxH (SeHA_C1618), UniProt B4THC5, EC 1.4.3.5
  pyridoxamine 5'-phosphate + O2 + H2O = pyridoxal 5'-phosphate + H2O2 + NH4(+) [RHEA:15817]
  pyridoxine 5'-phosphate + O2 = pyridoxal 5'-phosphate + H2O2 [RHEA:15149]
  Cofactors: FMN
  Function: Catalyzes the oxidation of either pyridoxine 5'-phosphate (PNP) or pyridoxamine 5'-phosphate (PMP) into pyridoxal 5'-phosphate (PLP).
  Evidence for the pathway: by sequence model

Sub-pathway: pyridoxal 5'-phosphate from pyridoxine 5'-phosphate
Step 1 of 1: Pyridoxine/pyridoxamine 5'-phosphate oxidase, gene pdxH (SeHA_C1618), UniProt B4THC5, EC 1.4.3.5
  pyridoxamine 5'-phosphate + O2 + H2O = pyridoxal 5'-phosphate + H2O2 + NH4(+) [RHEA:15817]
  pyridoxine 5'-phosphate + O2 = pyridoxal 5'-phosphate + H2O2 [RHEA:15149]
  Cofactors: FMN
  Function: Catalyzes the oxidation of either pyridoxine 5'-phosphate (PNP) or pyridoxamine 5'-phosphate (PMP) into pyridoxal 5'-phosphate (PLP).
  Evidence for the pathway: by sequence model

Pathway: pyridoxal 5'-phosphate salvage (cofactor metabolism) in Salmonella heidelberg (strain SL476).
